GMP biosynthesis in Rhizobium johnstonii (strain DSM 114642 / LMG 32736 / 3841) (Rhizobium leguminosarum bv. viciae)

Class: Purine metabolism

Sub-pathway: GMP from XMP (L-Gln route)
Step 1 of 1: GMP synthase [glutamine-hydrolyzing], gene guaA (RL0315), UniProt Q1MMJ7, EC 6.3.5.2
  XMP + L-glutamine + ATP + H2O = GMP + L-glutamate + AMP + diphosphate + 2 H(+) [RHEA:11680]
  Function: Catalyzes the synthesis of GMP from XMP.
  Evidence for the pathway: by sequence model
